MNXR131197: GDP-L-galactose/GDP-D-glucose: hexose 1-phosphate guanylyltransferase

Reaction: GDP (MNXM1103285) + D-glucopyranose 1-phosphate (MNXM1364212) + H(+) (MNXM1) = GDP-alpha-D-glucose (MNXM731345) + phosphate (MNXM9)
Mass and charge balanced.
Compounds:
- GDP (MNXM1103285; chebi:58189), C10H12N5O11P2, charge -3, SMILES NC1=NC2=C(N=CN2[C@@H]2O[C@H](COP(=O)([O-])OP(=O)([O-])[O-])[C@@H](O)[C@H]2O)C(=O)N1
- D-glucopyranose 1-phosphate (MNXM1364212; chebi:57629), C6H11O9P, charge -2, SMILES O=P([O-])([O-])OC1O[C@H](CO)[C@@H](O)[C@H](O)[C@H]1O
- H(+) (MNXM1; mnx:PROTON), H, charge 1, SMILES [H+]
- GDP-alpha-D-glucose (MNXM731345; chebi:62230), C16H23N5O16P2, charge -2, SMILES NC1=NC2=C(N=CN2[C@@H]2O[C@H](COP(=O)([O-])OP(=O)([O-])O[C@H]3O[C@H](CO)[C@@H](O)[C@H](O)[C@H]3O)[C@@H](O)[C@H]2O)C(=O)N1
- phosphate (MNXM9; chebi:43474), HO4P, charge -2, SMILES [H]OP(=O)([O-])[O-]
EC numbers: 2.7.7.69 (GDP-L-galactose/GDP-D-glucose: hexose 1-phosphate guanylyltransferase)

The same reaction in each source database:
- SABIO-RK 12288: GDP + D-Glucose 1-phosphate = Phosphate + GDP-D-glucose
